Ligand: pioglitazone
Type: synthetic organic, approved drug

Targets:
Peroxisome proliferator-activated receptor-γ [PPARG] (agonist, full agonist, selective; pIC50 6.2; human; PMID 9836620, 11095972, 9454824)
TRPM3 [TRPM3] (channel blocker, non-selective; human; independent of PPAR-γ; PMID 21406603)